The DNA Damage Response: Making it safe to play with knives
The DNA Damage Response: Making it safe to play with knives. Alberto Ciccia, et al. Mol Cell. ;40(2):179-204. PMC2988877, F3

(A) Post-replication repair of ssDNA gaps. Leading strand synthesis arrested at DNA lesions (red rectangular shapes) can be reprimed downstream of lesions, leaving ssDNA gaps behind the replication fork. Repair of ssDNA gaps is mediated by RAD6 and RAD18, which are recruited by RPA to ssDNA gaps, where they monoubiquitinate PCNA. Monoubiquitinated PCNA associates with translesion polymerases, which promote lesion bypass. Alternatively, polyubiquitination of PCNA by SHPRH, HLTF and UBC13 induces template switching and strand invasion into homologous sequences of the sister chromatid. Template switching could possibly involve proteins interacting with polyubiquitinated PCNA. Resolution of Holliday junctions formed after strand invasion can then result in sister chromatid exchanges (SCEs), whereas HJ dissolution and SDSA do not generate SCEs. (B) Repair of interstrand crosslinks. Converging replication forks blocked by interstrand crosslinks (red rectangle) activate the FA pathway. The FA core complex associated to blocked replication forks through the FANCM complex promotes the monoubiquitination of the FANCD2/FANCI (ID) complex. Phosphorylation of FANCI by ATR regulates the ubiquitination of the ID complex and its subsequent relocalization to blocked replication forks. Monoubiquitinated ID complex promotes fork cleavage, probably through the interaction with FAN1 and possibly other nucleases, translesion synthesis and crosslink excision. DSB resection, which could be dependent on FAN1, in addition to CtIP/MRN, BLM and EXO1, leads to strand invasion and homologous recombination with or without formation of SCEs as described in (A). Post-translational modifications are indicated as in .

Candidate Homo sapiens genes, from OCR of the figure and alias matching: ATR, PCNA, EXO1, BLM
